Adenosylcobalamin biosynthesis in Shewanella halifaxensis (strain HAW-EB4)

Class: Cofactor biosynthesis

Sub-pathway: adenosylcobalamin from cob(II)yrinate a,c-diamide
Step 7 of 7: Adenosylcobinamide-GDP ribazoletransferase, gene cobS (Shal_3456), UniProt B0TSP8, EC 2.7.8.26
  alpha-ribazole + adenosylcob(III)inamide-GDP = adenosylcob(III)alamin + GMP + H(+) [RHEA:16049]
  alpha-ribazole 5'-phosphate + adenosylcob(III)inamide-GDP = adenosylcob(III)alamin 5'-phosphate + GMP + H(+) [RHEA:23560]
  Cofactors: Mg(2+)
  Location: Cell inner membrane; Multi-pass membrane protein
  Evidence for the pathway: by sequence model
